Reaction: NAD+ + D-Malate <-> Pyruvate + NADH + H+ + CO2 (SABIO-RK)

Methanocaldococcus jannaschii: D-malate dehydrogenase (decarboxylating) (EC 1.1.1.83), leuB (Q58130). Source: Enzymology and evolution of the pyruvate pathway to 2-oxobutyrate in Methanocaldococcus jannaschii (PMID 17449626).
  D-Malate + NAD+ => Pyruvate + CO2 + NADH + H+; rate law Michaelis-Menten; recombinant; pH 8.5, 60 °C; concentration(unknown compound) 0.0025 mg/ml, Km(D-Malate) 0.00041 ± 4e-05 M, kcat/Km(D-Malate) 1.4e+04 M^-1 s^-1, concentration(NAD+) 0.005 M